iCHOv1_DG44: Purine metabolism
Organism: Cricetulus griseus
6 reactions and 16 genes.
The model file names no subsystems; reactions are grouped by the subsystem or pathway that their identifiers have in BiGG, VMH, KEGG or MetaCyc, so a group may be only a fragment of its pathway.

reaction | equation | compartment | EC | gene rule | PMID
ADK1m: Adenylate kinase  mitochondrial | AMP + ATP ⇌ 2 ADP | mitochondria | 2.7.4.3 | Ak2 or Ak3 or LOC100774512 or Ak4 | -
DADNK: Deoxyadenosine kinase | ATP + Deoxyadenosine → ADP + DAMP + H+ | cytosol | 2.7.1.74, 2.7.1.145, 2.7.1.76 | Adk | -
NDPK9: Nucleoside diphosphate kinase  ATPIDP | ATP + IDP ⇌ ADP + ITP | cytosol | 2.7.4.6 | (LOC100765914 and LOC100765627) or Nme3 or Nme7 or Nme6 or Nme5 or Ak1 or Ak5 or Ak7 or Ak8 or Ak9 | -
ADNK1m: Adenosine kinase, mitochondria | Adenosine + ATP → ADP + AMP + H+ | mitochondria | 2.7.1.74, 2.7.1.20 | - | -
AGPOP: DGTP:pyruvate 2-O-phosphotransferase, cytosol | DGDP + H+ + Phosphoenolpyruvate → DGTP + Pyruvate | cytosol | 2.7.1.40 | - | -
DGNSK: Deoxyguanosine kinase | ATP + Deoxyguanosine → ADP + DGMP + H+ | cytosol | 2.7.1.74, 2.7.1.145, 2.7.1.113 | - | -